Organism: Homo sapiens

Subunits
Caveolin-1 (CAV1, UniProt Q03135). May act as a scaffolding protein within caveolar membranes. Interacts directly with G-protein alpha subunits and can functionally regulate their activity (By similarity). Involved in the costimulatory signal essential for T-cell receptor (TCR)-mediated T-cell activation. Its binding to DPP4 induces T-cell proliferation and NF-kappa-B activation in a T-cell receptor/CD3-dependent manner. Recruits CTNNB1 to caveolar membranes and may regulate CTNNB1-mediated signaling through the Wnt pathway.
Nitric oxide synthase, endothelial (NOS3, UniProt P29474), EC 1.14.13.39. Produces nitric oxide (NO) which is implicated in vascular smooth muscle relaxation through a cGMP-mediated signal transduction pathway. NO mediates vascular endothelial growth factor (VEGF)-induced angiogenesis in coronary vessels and promotes blood clotting through the activation of platelets. Isoform eNOS13C: Lacks eNOS activity, dominant-negative form that may down-regulate eNOS activity by forming heterodimers with isoform 1.
Nostrin (NOSTRIN, UniProt Q8IVI9). Multivalent adapter protein which may decrease NOS3 activity by inducing its translocation away from the plasma membrane.

Enzyme or complex: NOS3-CAV1-NOSTRIN complex